Snai1 (MGI:MGI:98330)
Organism: Mus musculus
Type: Gene Ontology causal activity model

Annotated activities:
- Snai1 has DNA-binding transcription repressor activity, RNA polymerase II-specific; input Hnf1b [PMID 17093497]
- Snai1 acts causally upstream of or within left/right pattern formation (occurs in embryo) [PMID 16801545]
- Snai1 acts causally upstream of or within cell migration (occurs in palatal shelf epithelium; results in movement of peridermal cell) [PMID 17376812]
- Snai1 acts causally upstream of or within mesoderm development (results in development of mesenchyme) [PMID 16801545]
- Snai1 acts causally upstream of or within trophoblast giant cell differentiation [PMID 9676199]
- Snai1 acts causally upstream of or within hair follicle morphogenesis [PMID 15630473]
- Snai1 acts causally upstream of or within cartilage morphogenesis [PMID 17376812]
- Snai1 acts causally upstream of or within negative regulation of cell differentiation involved in embryonic placenta development [PMID 9676199]
- Snai1 acts causally upstream of or within roof of mouth development (results in development of palatal shelf) [PMID 17376812]
- Snai1 acts causally upstream of or within regulation of transcription by RNA polymerase II [PMID 9676199]
- Snai1 acts causally upstream of or within negative regulation of transcription by RNA polymerase II [PMID 9676199]
- Snai1 has sequence-specific DNA binding [PMID 9676199]
Other statements:
- Snai1 (located in nucleus (part of hair follicle; part of epidermal cell)) [PMID 15630473]
- Snai1 (located in nucleus) [PMID 17507657]